Ortholog: Autographiviridae capsid assembly scaffolding protein
KEGG ortholog K26947
Symbol: gp9

Pathways:
* Virion - Bacteriophages T4 and T7 (map03259)

Functional classification:
* KEGG Orthology (KO) > Brite Hierarchies > Viral protein families > Viral proteins
* Viral proteins > dsDNA viruses (phages) > Escherichia phage

References:
* Dunn JJ and Studier FW. Complete nucleotide sequence of bacteriophage T7 DNA and the locations of T7 genetic elements. J Mol Biol 166:477-535 (1983) PMID:6864790
* Cerritelli ME et al. Molecular mechanisms in bacteriophage T7 procapsid assembly, maturation, and DNA containment. Adv Protein Chem 64:301-23 (2003) doi:10.1016/s0065-3233(03)01008-8
